Organism: Homo sapiens
Assembly: Homotrimer

Components:
SMAD1 (SMAD family member 1, UniProt Q15797), 3 copies

PDB structures: 1KHU
Evidence: physical interaction evidence used in manual assertion (ECO:0000353); intact:EBI-10108652
References: PMID 16322555

Complex: SMAD1 homotrimer
Complex Portal accession: CPX-144

In the absence of Smad4, R-Smad phosphorylation results in homotrimerization, however, this complex does not appear to import into the nucleus and is assumed to be transcriptionally inactive.

Properties: The R-Smad homotrimer is stabilized by the interaction between phosphoserine residues of the C-terminal tail and positively charged residues in an adjacent subunit, as well as through extensive hydrogen bonds and van der Waals contacts at the conserved trimer interface.

Gene Ontology: homomeric SMAD protein complex (GO:0071142)